RSP5, NEDD4 family E3 ubiquitin-protein ligase (Saccharomyces cerevisiae S288c)
============================================================

Lipid-related gene in the LIPID MAPS Proteome Database (LMP007476). Gene ID 856862. UniProt P39940.

Synonyms: MDP1; MUT2; NPI1; SMM1; UBY1
EC Number: 6.3.2.-
Function: E3 ubiquitin-protein ligase which accepts ubiquitin from an E2 ubiquitin-conjugating enzyme in the form of a thioester and then directly transfers the ubiquitin to targeted substrates. Component of a RSP5 ubiquitin ligase complex which specifies polyubiquitination and intracellular trafficking of the general amino acid permease GAP1 as well as other cell surface proteins like GAP1, FUR4, MAL61, PMA1 and STE2. The RSP5-BUL1/2 complex is also necessary for the heat-shock element (HSE)-mediated gene expression, nitrogen starvation GLN3-dependent transcription, pressure-induced differential regulation of the two tryptophan permeases TAT1 and TAT2 and sorting efficiency into multivesicular bodies. Also acts on RBP1. Plays a role in tolerance to o- dinitrobenzene. Involved in actin cytoskeleton organization and dynamics. Ubiquitinates the LAS17-binding proteins LSB1 and PIN3/LSB2 without directing them for degradation and affects LAS17 levels in a SLA1-dependent and LSB1/2-independent manner. {ECO:0000269 PubMed:12163175, ECO:0000269 PubMed:12821147, ECO:0000269 PubMed:14560004, ECO:0000269 PubMed:15020711, ECO:0000269 PubMed:15247235, ECO:0000269 PubMed:15933713, ECO:0000269 PubMed:16864574, ECO:0000269 PubMed:17079730, ECO:0000269 PubMed:22000681, ECO:0000269 PubMed:7708685, ECO:0000269 PubMed:9858558, ECO:0000269 PubMed:9931424}.
Pathway: Protein modification; protein ubiquitination.
Ptm: The ubiquitination appears to be the result of an intramolecular transfer of ubiquitin.
Similarity: Contains 1 C2 domain. {ECO:0000255 PROSITE- ProRule:PRU00041}.
Similarity: Contains 1 HECT (E6AP-type E3 ubiquitin-protein ligase) domain
Similarity: Contains 1 HECT (E6AP-type E3 ubiquitin-protein ligase) domain. {ECO:0000255 PROSITE-ProRule:PRU00104}.
Similarity: Contains 3 WW domains. {ECO:0000255 PROSITE- ProRule:PRU00224}.
Subcellular Location: Cytoplasm {ECO:0000269 PubMed:22000681}. Nucleus {ECO:0000305}. Cytoplasm, cytoskeleton, actin patch {ECO:0000269 PubMed:22000681}.
Subcellular Location: Cytoplasm . Nucleus . Cytoplasm, cytoskeleton, actin patch .
Subunit: Component of the RSP5-BUL1/2 ubiquitin ligase complex composed of at least RSP5 and BUL1 or BUL2. Forms also a ternary complex with RUP1 and UBP2. Interacts (via WW domains) with LSB1, PIN3/LSB2 and RCR1 (via PY motifs). Interacts with HSE1, LAS17, ROG3, ROD1 and RVS167. {ECO:0000269 PubMed:12163175, ECO:0000269 PubMed:15086794, ECO:0000269 PubMed:15933713, ECO:0000269 PubMed:17079730, ECO:0000269 PubMed:17213653, ECO:0000269 PubMed:21399621, ECO:0000269 PubMed:22000681, ECO:0000269 PubMed:8668140, ECO:0000269 PubMed:9931424}.
KEGG pathways: Endocytosis; Ubiquitin mediated proteolysis
GO function: ligase activity (IEA); phosphatidylinositol binding (IDA); ubiquitin binding (IDA); ubiquitin-protein transferase activity (IDA)
GO process: cellular response to UV (IMP); chromatin assembly or disassembly (IMP); late endosome to vacuole transport via multivesicular body sorting pathway (IMP); mitochondrion organization (IMP); positive regulation of endocytosis (IMP); positive regulation of fatty acid biosynthetic process (IMP); positive regulation of proteasomal ubiquitin-dependent protein catabolic process (IMP); positive regulation of receptor-mediated endocytosis (IMP); positive regulation of transcription from RNA polymerase II promoter (IMP); proteasome-mediated ubiquitin-dependent protein catabolic process (IPI); protein autoubiquitination (IGI); protein monoubiquitination (IDA); protein polyubiquitination (IDA); protein ubiquitination (IDA); protein ubiquitination involved in ubiquitin-dependent protein catabolic process (IMP); regulation of actin cytoskeleton organization (IGI); regulation of dolichol biosynthetic process (IMP); regulation of ergosterol biosynthetic process (IMP); regulation of initiation of mating projection growth (IMP); regulation of mRNA export from nucleus (IMP); regulation of multivesicular body size (IMP); regulation of nitrogen utilization (IGI); regulation of phosphate metabolic process (IGI); regulation of protein localization (IMP); regulation of ribosomal large subunit export from nucleus (IMP); regulation of rRNA processing (IMP); regulation of tRNA export from nucleus (IMP); regulation of tRNA processing (IMP); regulation of ubiquinone biosynthetic process (IMP); response to drug (IMP); ribophagy (IGI); ubiquitin-dependent endocytosis (IMP); ubiquitin-dependent protein catabolic process (IDA); ubiquitin-dependent protein catabolic process via the multivesicular body sorting pathway (IMP)
GO component: cellular bud tip (IDA); cytoplasm (IDA); cytoskeleton (IEA); endosome membrane (IDA); extrinsic component of cytoplasmic side of plasma membrane (IDA); Golgi apparatus (IDA); nucleus (IDA); ubiquitin ligase complex (IPI)
Domains: C2 domain; E3_ub_ligase_SMURF1; HECT; WW domain